Regulator: SCML4 (Scm polycomb group protein like 4)
Species: Homo sapiens
Database: CollecTRI2
Regulator class: DNA-binding transcription factor
Content: signed links from curated resources and from text mining of abstracts (ExTRI2); counts in brackets are statements of an increase or a decrease

Repressed targets (3):
- ICAM1 (intercellular adhesion molecule 1): ExTRI2; PMID 29472232
- IL6 (interleukin 6): ExTRI2; PMID 29472232
- SELE (selectin E): ExTRI2; PMID 29472232
